angiogenesis enabled by trim33l (D. rerio)
Organism: Danio rerio
Type: Gene Ontology causal activity model

Activities:
1. activity of trim33l [PMID 32918765]
   is causally upstream of or within sprouting angiogenesis [PMID 32918765]

Gene products: trim33l